SynGO synapse annotation of Plat
Organism: Rattus norvegicus
Type: Gene Ontology causal activity model
Rationale: Endogenous tPA containing dense-core granules colocalize with presynaptic marker synapsin (Fig. 1). Recombinant tPA-EYFP is co-packaged with BDNF-mCherry in presynaptic dense-core vesicles (Fig. 2).. Experimental description: Hippocampal neurons from 18-day-old embryonic rats were cultured on 18-mm diameter round glass #1 cover slips (p. ...)

Annotated activities:
1. activity of Plat [PMID 21976424]
   occurs in: neuronal dense core vesicle (part of hippocampal formation) [PMID 21976424]

Gene products: Plat